MNXR150016: 6-(alpha-D-glucosaminyl)-1-phosphatidyl-1D-myo-inositol diacylglycerol-lyase (1,2-cyclic-phosphate-forming)

Reaction: a 6-(alpha-D-glucosaminyl)-1-(1,2-diacyl-sn-glycero-3-phospho)-1D-myo-inositol (MNXM1103956) = 6-(alpha-D-glucosaminyl)-1D-myo-inositol 1,2-cyclic phosphate (MNXM1371735) + 1,2-Diacyl-sn-glycerol (MNXM738570)
Mass and charge balanced.
Compounds:
- a 6-(alpha-D-glucosaminyl)-1-(1,2-diacyl-sn-glycero-3-phospho)-1D-myo-inositol (MNXM1103956; chebi:57997), C17H28NO17P*2, charge 0, SMILES [*]C(=O)OC[C@H](COP(=O)([O-])O[C@@H]1[C@H](O)[C@H](O)[C@@H](O)[C@H](O)[C@H]1O[C@H]1O[C@H](CO)[C@@H](O)[C@H](O)[C@H]1[NH3+])OC([*])=O
- 6-(alpha-D-glucosaminyl)-1D-myo-inositol 1,2-cyclic phosphate (MNXM1371735; chebi:58891), C12H22NO12P, charge 0, SMILES [NH3+][C@H]1[C@@H](O[C@@H]2[C@@H](O)[C@H](O)[C@@H](O)[C@H]3OP(=O)([O-])O[C@H]32)O[C@H](CO)[C@@H](O)[C@@H]1O
- 1,2-Diacyl-sn-glycerol (MNXM738570; keggC:C00641), C5H6O5*2, charge 0, SMILES [*]C(=O)OCC(CO)OC([*])=O
EC numbers: 4.6.1.14 (glycosylphosphatidylinositol diacylglycerol-lyase)

The same reaction in each source database:
- KEGG R07635 (6-(alpha-D-glucosaminyl)-1-phosphatidyl-1D-myo-inositol diacylglycerol-lyase (1,2-cyclic-phosphate-forming)): 6-(alpha-D-Glucosaminyl)-1-phosphatidyl-1D-myo-inositol <=> 6-(alpha-D-Glucosaminyl)-1D-myo-inositol 1,2-cyclic phosphate + 1,2-Diacyl-sn-glycerol
